Sodium Selenite
Caenorhabditis elegans, Comparative Toxicogenomics Database, MeSH D018038

Interactions in context:
- AGE-1 gene mutant form results in decreased susceptibility to Sodium Selenite (PMID 24406377)
- AKT-1 gene mutant form results in increased susceptibility to Sodium Selenite (PMID 24406377)
- DAF-16 gene mutant form results in increased susceptibility to Sodium Selenite (PMID 24406377)
- DAF-16 protein results in decreased susceptibility to Sodium Selenite (PMID 24406377)
- Glutathione inhibits the reaction [DAF-16 gene mutant form results in increased susceptibility to Sodium Selenite] (PMID 24406377)
- Sodium Selenite affects the localization of and results in increased activity of DAF-16 protein (PMID 24406377)
- DAF-18 gene mutant form results in increased susceptibility to Sodium Selenite (PMID 24406377)
- DAF-2 gene mutant form affects the susceptibility to Sodium Selenite (PMID 24406377)
- SOD-2 gene mutant form inhibits the reaction [SOD-3 gene mutant form results in decreased susceptibility to Sodium Selenite] (PMID 24406377)
- SOD-2 gene mutant form results in increased susceptibility to Sodium Selenite (PMID 24406377)
- SOD-3 gene mutant form results in decreased susceptibility to Sodium Selenite (PMID 24406377)

Effects on cell and tissue processes:
- DAF-16 protein inhibits the reaction [Sodium Selenite results in increased positive regulation of cell death], in Motor Neurons (PMID 24406377)
- Sodium Selenite results in increased positive regulation of cell death, in Motor Neurons (PMID 24406377)
- Sodium Selenite results in decreased positive regulation of synaptic transmission, cholinergic, in Neuromuscular Junction (PMID 24406377)
